Reaction: Sm (D18:1/22:0), Sphingomyelin [side 1] = Sm (D18:1/22:0), Sphingomyelin [side 2]
Mass and charge balanced. Transport between compartments.

The same reaction in each source database:
- BiGG: Sm (D18:1/22:0), Sphingomyelin [model boundary] = Sm (D18:1/22:0), Sphingomyelin [extracellular]
- BiGG: Sm (D18:1/22:0), Sphingomyelin [extracellular] = Sm (D18:1/22:0), Sphingomyelin [cytosol]

Names: Exchange of Sphingomyelin (D18:1/22:0); Transport of Sphingomyelin (D18:1/22:0)

Source identifiers: BiGG EX_sphmyln18122_hs_e, BiGG SPHMYLN18122_hs_SECt
MetaNetX MNXR157113
